Glycerate metabolism (SEED subsystem)

Functional roles, each with the reactions it catalyses.

Glyoxylate carboligase (EC 4.1.1.47)
  rxn00010: 2 Glyoxalate + H+ <=> CO2 + Tartronate semialdehyde
2-dehydro-3-deoxyglucarate aldolase (EC 4.1.2.20)
  rxn01990: 5-Dehydro-4-deoxy-D-glucarate <=> Pyruvate + Tartronate semialdehyde
  rxn02346: Pyruvate + Tartronate semialdehyde <=> 2-Dehydro-3-deoxy-D-glucarate
Tartrate decarboxylase (EC 4.1.1.73)
  rxn00160: NAD + D-Malate <=> NADH + CO2 + Pyruvate
  rxn01285: H+ + Tartrate => CO2 + Glycerate
  rxn01847: NAD + meso-Tartrate <=> NADH + H+ + Oxaloglycolate
  rxn04143: NAD + Tartrate <=> NADH + H+ + Oxaloglycolate
Pyruvate kinase (EC 2.7.1.40)
  rxn00148: ATP + Pyruvate <=> ADP + Phosphoenolpyruvate + H+
Hydroxypyruvate reductase (EC 1.1.1.81)
  rxn00324: NADPH + Glyoxalate + H+ => NADP + Glycolate
  rxn00512: NADH + Glyoxalate + H+ => NAD + Glycolate
  rxn01011: NAD + Glycerate <=> NADH + H+ + Hydroxypyruvate
  rxn01013: NADP + Glycerate <=> NADPH + H+ + Hydroxypyruvate
Hydroxypyruvate isomerase (EC 5.3.1.22)
  rxn01015: Hydroxypyruvate <=> Tartronate semialdehyde
2-hydroxy-3-oxopropionate reductase (EC 1.1.1.60)
  rxn01280: NAD + Glycerate <=> NADH + H+ + Tartronate semialdehyde
  rxn01281: NADP + Glycerate <=> NADPH + H+ + Tartronate semialdehyde
D-glycerate 2-kinase (EC 2.7.1.-)
  rxn01102: ATP + Glycerate <=> ADP + H+ + 3-Phosphoglycerate
Glycerate kinase (EC 2.7.1.31)
  rxn01102: ATP + Glycerate <=> ADP + H+ + 3-Phosphoglycerate

Class: Carbohydrates > Organic acids